Pathway: L-phenylalanine degradation
Organism: Legionella pneumophila (strain Corby)

Class: Amino-acid degradation

Sub-pathway: acetoacetate and fumarate from L-phenylalanine
Step 4 of 6: Homogentisate 1,2-dioxygenase, gene hmgA (LPC_0710), UniProt A5IBD8, EC 1.13.11.5
  homogentisate + O2 = 4-maleylacetoacetate + H(+) [RHEA:15449]
  Cofactors: Fe cation
  Function: Involved in the catabolism of homogentisate (2,5-dihydroxyphenylacetate or 2,5-OH-PhAc), a central intermediate in the degradation of phenylalanine and tyrosine. Catalyzes the oxidative ring cleavage of the aromatic ring of homogentisate to yield maleylacetoacetate.
  Evidence for the pathway: by sequence model
